Ortholog: MORN repeat-containing protein 4
KEGG ortholog K25701
Symbol: MORN4

Functional classification
KEGG Orthology (KO) > Brite Hierarchies > Protein families: signaling and cellular processes > Cilium and associated proteins
Cilium and associated proteins > Other cilia and associated proteins > Stereociliary proteins

Genes in model organisms
Homo sapiens (human): MORN4
Mus musculus (house mouse): Morn4
Drosophila melanogaster (fruit fly): rtp
Rattus norvegicus (rat): Morn4
Danio rerio (zebrafish): morn4

References
Mecklenburg KL. Drosophila retinophilin contains MORN repeats and is conserved in humans. Mol Genet Genomics 277:481-9 (2007) doi:10.1007/s00438-007-0211-7
